Reaction: PSI reaction center P700 (MNXM1093511) [side 1] + Ferricytochrome c6 (MNXM146389) [side 2] = Positive charged reaction centre of the Photosystem I (MNXM1093513) [side 1] + Ferrocytochrome c6 (MNXM146395) [side 2]
Not balanced or not checked. Transport between compartments.
Compounds:
- PSI reaction center P700 (MNXM1093511; biggM:p700)
- Ferricytochrome c6 (MNXM146389; biggM:ficytc6)
- Positive charged reaction centre of the Photosystem I (MNXM1093513; biggM:p700p)
- Ferrocytochrome c6 (MNXM146395; biggM:focytc6)

The same reaction in each source database:
- BiGG: Ferricytochrome c6 [lysosome] + PSI reaction center P700 [u] = Ferrocytochrome c6 [lysosome] + Positive charged reaction centre of the Photosystem I [u]

Names: Photosystem I (plastocyanin)

Source identifiers: BiGG PSI_2a
MetaNetX MNXR162382
